# Nefl (neurofilament, light polypeptide)

Organism: Mus musculus
Source: PhosphoSitePlus regulatory sites

Modified sites with a known effect (5):
- S42 phosphorylation: TARSAYSsYSAPVSS | domain Filament_head | function: molecular association, regulation; intracellular localization | protein binding: 14-3-3 gamma (induced) | note: regulates NF-L dynamic exchange rate and neurofilament disassembly | PMID 23230147
- S44 phosphorylation: RSAYSSYsAPVSSSL | domain Filament_head | function: molecular association, regulation; intracellular localization | protein binding: 14-3-3 gamma (induced) | note: regulates NF-L dynamic exchange rate and neurofilament disassembly | PMID 23230147
- S50 phosphorylation: YSAPVSSsLSVRRSY | domain Filament_head | function: molecular association, regulation; intracellular localization | protein binding: 14-3-3 gamma (induced) | note: regulates NF-L dynamic exchange rate and neurofilament disassembly | PMID 23230147
- S56 phosphorylation: SSLSVRRsYSSSSGS | domain Filament_head | function: molecular association, regulation; intracellular localization | protein binding: 14-3-3 gamma (induced) | note: regulates NF-L dynamic exchange rate and neurofilament disassembly | PMID 23230147
- S63 phosphorylation: SYSSSSGsLMPSLEN | domain Filament_head | function: molecular association, regulation; intracellular localization | protein binding: 14-3-3 gamma (induced) | note: regulates NF-L dynamic exchange rate and neurofilament disassembly | PMID 23230147

Protein type: Cytoskeletal
UniProt: P08551
